Strychnine
Sus scrofa, Comparative Toxicogenomics Database, MeSH D013331

Interactions in context:
- Strychnine analog promotes the reaction [N-Methylscopolamine binds to CHRM2 protein] (PMID 12757728)
